Pathway: protoporphyrin-IX biosynthesis
Organism: Christiangramia forsetii (strain DSM 17595 / CGMCC 1.15422 / KT0803) (Gramella forsetii)

Class: Porphyrin-containing compound metabolism

Sub-pathway: 5-aminolevulinate from L-glutamyl-tRNA(Glu)
Step 1 of 2: Glutamyl-tRNA reductase, gene hemA (GFO_3223), UniProt A0M6C1, EC 1.2.1.70
  (S)-4-amino-5-oxopentanoate + tRNA(Glu) + NADP(+) = L-glutamyl-tRNA(Glu) + NADPH + H(+) [RHEA:12344]
  Function: Catalyzes the NADPH-dependent reduction of glutamyl-tRNA(Glu) to glutamate 1-semialdehyde (GSA).
  Evidence for the pathway: by sequence model
Step 2 of 2: Glutamate-1-semialdehyde 2,1-aminomutase, gene hemL (GFO_0240), UniProt A0LXY3, EC 5.4.3.8
  (S)-4-amino-5-oxopentanoate = 5-aminolevulinate [RHEA:14265]
  Cofactors: pyridoxal 5'-phosphate
  Location: Cytoplasm
  Evidence for the pathway: by sequence model

Sub-pathway: coproporphyrinogen-III from 5-aminolevulinate
Step 4 of 4: Uroporphyrinogen decarboxylase, gene hemE (GFO_3226), UniProt A0M6C4, EC 4.1.1.37
  uroporphyrinogen III + 4 H(+) = coproporphyrinogen III + 4 CO2 [RHEA:19865]
  Location: Cytoplasm
  Function: Catalyzes the decarboxylation of four acetate groups of uroporphyrinogen-III to yield coproporphyrinogen-III.
  Evidence for the pathway: by sequence model
